Chloriridovirus putative helicase
KEGG ortholog K26886
